Regulon: Phr regulon
Organism: Methanosphaera stadtmanae DSM 3091
Source: RegPrecise 3
Regulator type: Transcription factor
Regulation mode: repressor
Size: 4 genes in 2 operons
Method: comparative genomics reconstruction; positions are relative to the first gene's start codon
Biological process: Heat shock response
Regulator family: ArsR
Regulator locus tag: Msp_1519
Regulog: Phr - Methanobacteriales

Regulated operons:
Operon phr
  Sites: TTTAGTAACAAAATGTTATATAT at -187 (score 6); TTTAATAACTTTTAGTTACAAAA at -153 (score 6.3)
  phr (Msp_1519): Heat shock response regulator Phr, ArsR family
Operon grpE-dnaK-dnaJ
  Sites: TTTTGTAACTAAAAGTTATTAAA at -156 (score 6.3); ATATATAACATTTTGTTACTAAA at -122 (score 6)
  grpE (Msp_1518): Heat shock protein GrpE
  dnaK (Msp_1517): Chaperone protein DnaK
  dnaJ (Msp_1516): Chaperone protein DnaJ
